Reaction: but-3-en-2-one + an oxidized flavin + (3E)-4,8-dimethylnona-1,3,7-triene + 2 H2O = a reduced flavin + (3S,6E)-nerolidol + O2
Not balanced or not checked.
Compounds:
- but-3-en-2-one (MNXM7139; chebi:48058), C4H6O, charge 0, SMILES C=CC(C)=O
- an oxidized flavin (MNXM729100; chebi:60531), C12H8N4O2*, charge -1, SMILES [*]N1C2=CC(C)=C(C)C=C2N=C2C(=O)[N-]C(=O)N=C21
- (3E)-4,8-dimethylnona-1,3,7-triene (MNXM9465; chebi:60158), C11H18, charge 0, SMILES C=C/C=C(\C)CCC=C(C)C
- H2O (WATER; mnx:WATER), H2O, charge 0, SMILES [H]O[H]
- a reduced flavin (MNXM728238; chebi:62787), C12H11N4O2*, charge 0, SMILES [*]N1C2=CC(C)=C(C)C=C2NC2=C1NC(=O)NC2=O
- (3S,6E)-nerolidol (MNXM735062; chebi:59958), C15H26O, charge 0, SMILES C=C[C@@](C)(O)CC/C=C(\C)CCC=C(C)C
- O2 (MNXM735438; chebi:15379), O2, charge 0, SMILES O=O

The same reaction in each source database:
- MetaCyc: (3S,6E)-nerolidol + a reduced [NADPH-hemoprotein reductase] + dioxygen => (3E)-4,8-dimethylnona-1,3,7-triene + but-3-en-2-one + an oxidized [NADPH-hemoprotein reductase] + 2 H2O

Names: dimethylnonatriene synthase
EC numbers: 1.14.14.59 (dimethylnonatriene synthase)
Source identifiers: MetaCyc RXN-11911
MetaNetX MNXR117219
